dibromoacetonitrile
Rattus norvegicus, Comparative Toxicogenomics Database, MeSH C051715

Dibromoacetonitrile results in increased expression of mRNA:
- Hgf, Met, Myc (PMID 21986297)
